Pathway figure: Review on Toxic Effects of Di(2-ethylhexyl) Phthalate on Zebrafish Embryos
Paper: Review on Toxic Effects of Di(2-ethylhexyl) Phthalate on Zebrafish Embryos. Wing Sum Kwan, et al. Toxics. 2021 Aug;9(8):193. PMC8402419, F2

Caption: Metabolic pathway from DEHP to MEHP [].
